MNXR163595: cucurbitadienol,[reduced NADPH---hemoprotein reductase]:oxygen oxidoreductase (11-oxocucurbitadienol forming)

Reaction: cucurbitadienol + 2 [Reduced NADPH---hemoprotein reductase] + 2 O2 = 2 [Oxidized NADPH---hemoprotein reductase] + 11-oxocucurbitadienol + 3 H2O
Not balanced or not checked.
EC numbers: 1.14.14.71 (cucurbitadienol 11-hydroxylase)

The same reaction in each source database:
- KEGG R12007 (cucurbitadienol,[reduced NADPH---hemoprotein reductase]:oxygen oxidoreductase (11-oxocucurbitadienol forming)): Cucurbitadienol + 2 [Reduced NADPH---hemoprotein reductase] + 2 Oxygen <=> 11-Oxocucurbitadienol + 2 [Oxidized NADPH---hemoprotein reductase] + 3 H2O
